Automatic matches of the figure's words to Homo sapiens gene names (unchecked): PLOD1, P4HTM, LHB, CGA

Caption: LH and PH4 are critical enzymes for collagen hydroxylation during collagen maturation. The reactions require iron and ascorbate as cofactors. In this figure, ZIP13 is proposed as the iron exporter localized on the ER/Golgi and responsible for iron transporting from the cytosol into the secretory pathway. These iron ions will be utilized by proteins such as ferritin (in the fly and likely some other insects with secretion type of ferritin) and LH.
Paper: ZIP13: A Study of Drosophila Offers an Alternative Explanation for the Corresponding Human Disease. Guiran Xiao, et al. Front Genet. 2017;8:234. PMC5797780, Figure 1
Pathway figure: LH and PH4 are critical enzymes for collagen hydroxylation during collagen maturation
